Relations of Homo sapiens LALBA in Comparative Toxicogenomics Database, through Pathway Commons
This database curates links between chemicals and genes. Its gene-to-gene pairs are inferred by rule, often only because both genes are linked to the same chemical, so the cited papers may not show a direct effect.

LALBA is affected by CGP 52608 [PMID 28238834]; amphotericin B [PMID 28534445]; benzo[a]pyrene [PMID 27901495]; propanal [PMID 26079696].
LALBA is in a complex with RORA.